Causal activity model. Organism: Rattus norvegicus.

1. ATPase binding, enabled by Plk2 [physical interaction: PMID 20802490]
   input: Nsf [PMID 20802490]
   part of: positive regulation of receptor internalization [PMID 20802490]
   small-molecule activator (+): ATP
   directly positively regulates (+) step 3 (Grip1 ionotropic glutamate receptor binding) [physical interaction: PMID 20802490]; step 2 (Pick1 ionotropic glutamate receptor binding) [physical interaction: PMID 20802490]
2. ionotropic glutamate receptor binding, enabled by Pick1 [physical interaction: PMID 10027300]
   occurs in: excitatory synapse [PMID 10027300]
   part of: AMPA glutamate receptor clustering [PMID 10027300]
3. ionotropic glutamate receptor binding, enabled by Grip1 [physical interaction: PMID 23460828]
   input: Gria2 [PMID 23460828]

Gene products: Gria2, Grip1, Nsf, Pick1, Plk2

Model: Plk2 receptor clustering (rat)